LINC00315 (Homo sapiens): relations recorded in Comparative Toxicogenomics Database

LINC00315 is affected by Resveratrol [PMID 23557933].